Organism: Mus musculus
Source: miRTarBase
Content: experimentally tested microRNA to target interactions; genes are those of the organism named

Weak evidence from HITS-CLIP聽, PMID 24038734 (1):
Pck1

microRNA: hsa-miR-190a-3p
